RAD18 (SGD:S000000662)
GO-CAM causal activity model. Organism: Saccharomyces cerevisiae S288C.

Annotated activities:
- RAD18 acts in protein monoubiquitination [PMID 12226657]
- RAD18 acts in error-prone translesion synthesis [PMID 15687278]
- RAD18 acts in error-free translesion synthesis [PMID 9409821]
- RAD18 acts in error-free postreplication DNA repair [PMID 10924462]
- RAD18 has single-stranded DNA binding [PMID 7926769]
- RAD18 has zinc ion binding [PMID 30358795]
Other statements:
- RAD18 (contributes to single-stranded DNA binding (input single-stranded DNA)) [PMID 9287349]
- RAD18 (contributes to single-stranded DNA helicase activity) [PMID 9287349]
- RAD18 (located in chromatin) [PMID 10880451]
- RAD18 (located in nucleus) [PMID 10880451]
- RAD18 (part of Rad6-Rad18 complex) [PMID 9287349]